Reaction: 1,2-Diacyl-sn-glycerol(16:1(9Z)/20:4(5Z,8Z,11Z,14Z)) (MNXM1091528) + Phosphatidylethanolamine(14:0/16:1(9Z)) (MNXM1093836) = Triacylglycerol (16:1(9Z)/20:4(5Z,8Z,11Z,14Z)/16:1(9Z)) (MNXM1094200) + 1-tetradecanoyl-sn-glycero-3-phosphoethanolamine (MNXM1369092)
Not balanced or not checked.
Compounds:
- 1,2-Diacyl-sn-glycerol(16:1(9Z)/20:4(5Z,8Z,11Z,14Z)) (MNXM1091528; biggM:12dgr1619Z204n6)
- Phosphatidylethanolamine(14:0/16:1(9Z)) (MNXM1093836; biggM:pe1401619Z)
- Triacylglycerol (16:1(9Z)/20:4(5Z,8Z,11Z,14Z)/16:1(9Z)) (MNXM1094200; biggM:tag1619Z204n61619Z)
- 1-tetradecanoyl-sn-glycero-3-phosphoethanolamine (MNXM1369092; chebi:84299), C19H40NO7P, charge 0, SMILES CCCCCCCCCCCCCC(=O)OC[C@@H](O)COP(=O)([O-])OCC[NH3+]

The same reaction in each source database:
- BiGG: 1-Acyl-sn-glycero-3-phosphoethanolamine (n-C14:0) + Triacylglycerol (16:1(9Z)/20:4(5Z,8Z,11Z,14Z)/16:1(9Z)) = 1,2-Diacyl-sn-glycerol(16:1(9Z)/20:4(5Z,8Z,11Z,14Z)) + Phosphatidylethanolamine(14:0/16:1(9Z))

Names: Phospholipid: diacylglycerol acyltransferase (16:1(9Z)/20:4(5Z,8Z,11Z,14Z)/16:1(9Z))

Source identifiers: BiGG PLDAGAT_HDE_ARA_HDE_PE_9_c
MetaNetX MNXR161211
